Text mining of the figure suggests these Homo sapiens genes: BDNF, NTRK2, HDAC2, SRF, FOS, STAT3, RELA, AHR

Caption: BDNF pathway. The colors of the symbols correspond to levels of expression or activity, with darker shades of orange indicating an increase in Meth-SIVE, and darker shades of blue decreasing in Meth-SIVE. Solid lines signify direct interactions, and dashed lines signify indirect interactions. Blue lines denote inhibitory interactions, yellow denote findings inconsistent with the state of the downstream molecule, and black lines denote that the nature of the effect is not predicted. Figure adapted from an IPA-generated diagram.
Paper: Methamphetamine Increases the Proportion of SIV-Infected Microglia/Macrophages, Alters Metabolic Pathways, and Elevates Cell Death Pathways: A Single-Cell Analysis. Meng Niu, et al. Viruses. 2020 Nov;12(11):1297. PMC7697917, F8
Pathway figure: BDNF pathway
